Pathway: thiamine diphosphate biosynthesis
Organism: Caulobacter vibrioides (strain NA1000 / CB15N) (Caulobacter crescentus)

Class: Cofactor biosynthesis

Member: Phosphomethylpyrimidine synthase, gene thiC (CCNA_02109), UniProt B8GX84, EC 4.1.99.17
  5-amino-1-(5-phospho-beta-D-ribosyl)imidazole + S-adenosyl-L-methionine = 4-amino-2-methyl-5-(phosphooxymethyl)pyrimidine + CO + 5'-deoxyadenosine + formate + L-methionine + 3 H(+) [RHEA:24840]
  Cofactors: [4Fe-4S] cluster
  Evidence for the pathway: by sequence model
Member: Thiazole synthase, gene thiG (CCNA_01957), UniProt B8GWN0, EC 2.8.1.10
  [ThiS sulfur-carrier protein]-C-terminal-Gly-aminoethanethioate + 2-iminoacetate + 1-deoxy-D-xylulose 5-phosphate = [ThiS sulfur-carrier protein]-C-terminal Gly-Gly + 2-[(2R,5Z)-2-carboxy-4-methylthiazol-5(2H)-ylidene]ethyl phosphate + 2 H2O + H(+) [RHEA:26297]
  Location: Cytoplasm
  Evidence for the pathway: by sequence model
